Organism: Homo sapiens

## Subunits
Transcription factor E2F4 (E2F4, UniProt Q16254). Transcription activator that binds DNA cooperatively with DP proteins through the E2 recognition site, 5'-TTTC[CG]CGC-3' found in the promoter region of a number of genes whose products are involved in cell cycle regulation or in DNA replication. The DRTF1/E2F complex functions in the control of cell-cycle progression from G1 to S phase. E2F4 binds with high affinity to RBL1 and RBL2. In some instances can also bind RB1. Specifically required for multiciliate cell differentiation: together with MCIDAS and E2F5, binds and activate genes required for centriole biogenesis.
Transcription factor E2F5 (E2F5, UniProt Q15329). Transcriptional activator that binds to E2F sites, these sites are present in the promoter of many genes whose products are involved in cell proliferation. May mediate growth factor-initiated signal transduction. It is likely involved in the early responses of resting cells to growth factor stimulation. Specifically required for multiciliate cell differentiation: together with MCIDAS and E2F5, binds and activate genes required for centriole biogenesis.
Retinoblastoma-like protein 1 (RBL1, UniProt P28749). Key regulator of entry into cell division. Directly involved in heterochromatin formation by maintaining overall chromatin structure and, in particular, that of constitutive heterochromatin by stabilizing histone methylation. Recruits and targets histone methyltransferases SUV420H1 and SUV420H2, leading to epigenetic transcriptional repression. Controls histone H4 'Lys-20' trimethylation. Probably acts as a transcription repressor by recruiting chromatin-modifying enzymes to promoters. Potent inhibitor of E2F-mediated trans-activation. Forms a complex with adenovirus E1A and with SV40 large T antigen. May bind and modulate functionally certain cellular proteins with which T and E1A compete for pocket binding. May act as a tumor suppressor.
Mothers against decapentaplegic homolog 3 (SMAD3, UniProt P84022). Receptor-regulated SMAD (R-SMAD) that is an intracellular signal transducer and transcriptional modulator activated by TGF-beta (transforming growth factor) and activin type 1 receptor kinases. Binds the TRE element in the promoter region of many genes that are regulated by TGF-beta and, on formation of the SMAD3/SMAD4 complex, activates transcription. Also can form a SMAD3/SMAD4/JUN/FOS complex at the AP-1/SMAD site to regulate TGF-beta-mediated transcription. Has an inhibitory effect on wound healing probably by modulating both growth and migration of primary keratinocytes and by altering the TGF-mediated chemotaxis of monocytes. This effect on wound healing appears to be hormone-sensitive. Regulator of chondrogenesis and osteogenesis and inhibits early healing of bone fractures. Positively regulates PDPK1 kinase activity by stimulating its dissociation from the 14-3-3 protein YWHAQ which acts as a negative regulator.
Transcription factor Dp-1 (TFDP1, UniProt Q14186). Can stimulate E2F-dependent transcription. Binds DNA cooperatively with E2F family members through the E2 recognition site, 5'-TTTC[CG]CGC-3', found in the promoter region of a number of genes whose products are involved in cell cycle regulation or in DNA replication. The E2F1:DP complex appears to mediate both cell proliferation and apoptosis. Blocks adipocyte differentiation by repressing CEBPA binding to its target gene promoters (PubMed:20176812).

Enzyme or complex: SMAD3-E2F4/5-p107-DP1 complex